Target family: RSK subfamily
Class: enzyme

Members:
ribosomal protein S6 kinase A1: RPS6KA1 (ribosomal protein S6 kinase A1)
ribosomal protein S6 kinase A3: RPS6KA3 (ribosomal protein S6 kinase A3)
ribosomal protein S6 kinase A2: RPS6KA2 (ribosomal protein S6 kinase A2)
ribosomal protein S6 kinase A6: RPS6KA6 (ribosomal protein S6 kinase A6)